Kank4 (MGI:MGI:3043381)
GO-CAM causal activity model. Organism: Mus musculus.

Annotated activities:
- Kank4 has no recorded molecular function [no data found: GO_REF:0000015]
- Kank4 acts causally upstream of or within negative regulation of stress fiber assembly [sequence orthology: PMID 17996375]
Other statements:
- Kank4 (located in cytoplasm) [sequence orthology: PMID 17996375]